Protein: Braf (B-Raf proto-oncogene, serine/threonine kinase)
Species: Mus musculus
Database: PhosphoSitePlus regulatory sites
Protein type: EC 2.7.11.1; KINASE; Kinase, protein; Oncoprotein; Protein kinase, Ser/Thr (non-receptor); Protein kinase, TKL
UniProt: P28028-1

Modified sites with a known effect (3):
- T636 phosphorylation: IGDFGLAtVKSRWSG | domain PK_Tyr_Ser-Thr | function: activity, induced; phosphorylation | process: carcinogenesis, induced; signaling pathway regulation | note: phosphorylation of MEK/ERK and its signaling | PMID 30659267
- S639 phosphorylation: FGLATVKsRWSGSHQ | domain PK_Tyr_Ser-Thr | function: activity, induced; phosphorylation | process: carcinogenesis, induced; signaling pathway regulation | note: phosphorylation of MEK/ERK and its signaling | PMID 30659267
- S766 phosphorylation: PKIHRSAsEPSLNRA | function: molecular association, regulation | process: cell cycle regulation; cell growth, inhibited | protein binding: 14-3-3 beta (induced); KSR (induced) | PMID 24095280
